Xylt2 (MGI:MGI:2444797)
Organism: Mus musculus
Type: Gene Ontology causal activity model

Annotated activities:
- Xylt2 acts causally upstream of or within proteoglycan biosynthetic process [mutant phenotype: PMID 17517600]
- Xylt2 acts causally upstream of or within heparin proteoglycan biosynthetic process [mutant phenotype: PMID 17517600]
- Xylt2 acts causally upstream of or within glycosaminoglycan biosynthetic process [mutant phenotype: PMID 17517600]